EPB41L3 (erythrocyte membrane protein band 4.1-like 3)
Signalling relations curated in SPIKE. Organism: Homo sapiens.

- Interacts with: FYN [PMID 17474147]; CUEDC2 (IP) [PMID 16713569]; UNC13A (IP) [PMID 12421765, 16713569]; CNTNAP2 (IP) [PMID 16713569]; IGSF21 (Y2H) [PMID 16169070, 17145710]; NCOA1 [PMID 17474147]; SLK [PMID 17474147]; MBIP (IP) [PMID 16189514, 16713569]; YWHAG (IP) [PMID 15324660, 16713569, 17353931]; YWHAZ (Y2H) [PMID 15324660, 17145710, 17353931]; YWHAH (IP) [PMID 16713569]; YWHAB (IP) [PMID 15324660, 16713569, 17353931]; CADM1 (IP) [PMID 16713569]; YWHAQ (Y2H) [PMID 17145710, 17353931]; SMYD2 (Y2H) [PMID 17145710, 17353931]; LGALS9 (IP) [PMID 16713569]; ABL1 [PMID 17474147]; CRK [PMID 17474147]; MTTP [PMID 17474147]; SRC [PMID 17474147]; CEP152 (Y2H) [PMID 12421765, 17145710]; NF2 (IP) [PMID 16713569]; AHSA1 [PMID 17474147]